Kinase: CDK2 (cyclin dependent kinase 2)
Organism: Homo sapiens
Source: PhosphoSitePlus kinase-substrate dataset
Notation: residue and position, then seven residues on each side, with modifiable residues in lower case

Substrates (243):
- EEF2: T435 rIMGPNytPGkkEDL in GTP_EFTU_D2 (in vitro); S595 NVLCLsksPNkHNRL (in vivo and in vitro)
- SMAD2: S255 ELsPTTLsPVNHsLD (in vivo); S250 TGsPAELsPTTLsPV (in vivo); S245 NQsMDTGsPAELsPT (in vivo)
- MTHFD1L: S357 CLkLQPLsPVPSDIE (in vitro)
- NUCLEOLIN: T121 PGkALVAtPGkkGAA (in vitro); T76 tkkVAVAtPAkkAAV (in vitro)
- HMGA1: S36 PRkQPPVsPGtALVG (in vitro)
- RPL11: T47 LEQLtGQtPVFskAR in Ribosomal_L5 (in vitro)
- PPP1R12C: S509 SRIPEPEsPAKPNVP (in vitro)
- NRF1: S102 HVFEsNPsIRKRQQT in Nrf1_DNA-bind (in vitro); S136 QAIVLCIsPskPNPV in Nrf1_DNA-bind (in vitro); S102 HVFEsNPsIRKRQQT in Nrf1_DNA-bind (in vivo, mouse kinase); S136 QAIVLCIsPskPNPV in Nrf1_DNA-bind (in vivo, mouse kinase)
- PTPN2 (protein tyrosine phosphatase non-receptor type 2): S304 LSPAFDHsPNKIMTE (in vivo and in vitro)
- CCNE1: T395 PLPSGLLtPPQsGKK (in vivo and in vitro); S399 GLLtPPQsGKKQSSG (in vivo and in vitro); S387 LsEQNRAsPLPSGLL (in vitro)
- TERF2 (telomeric repeat binding factor 2): S365 PTQALPAsPALKNKR (in vivo and in vitro)
- RRM2: T33 sLVdkENtPPALsGt (in vitro); S20 DPQQLQLsPLkGLsL (in vitro)
- CRMP1: T509 PVyEVPAtPKyAtPA (in vitro)
- ITGB3BP: S33 KKsVITysPTTGTCQ in CENP-R (in vitro); S46 CQMSLFAsPTSSEEQ in CENP-R (in vitro)
- WRN: S1133 KksIMVQsPEKAYSS (in vivo and in vitro); S426 YKSTEHLsPNDNEND (in vitro)
- KAT7: T88 QQQPtPVtPkKYPLR (in vitro)
- CDK2: T160 GVPVRtytHEVVtLW in Pkinase (in vitro)
- INCA1: S191 GRAQLLWsPWSPLDQ (in vitro); T182 QEEDRFLtPGRAQLL in INCA1 (in vitro); S23 CSRVVSRsPPPRLPS in INCA1 (in vitro)
- HNRNPK: S284 rrDyDDMsPrrGPPP (in vivo); S216 ILDLIsEsPIkGRAQ (in vivo and in vitro)
- ARID4A: S864 RKILGQssPEkkIRI (in vivo and in vitro); S1007 QHNFSVAsPLTLSQD (in vivo and in vitro); S1140 KPQKLARsPARIsPH (in vitro); T1124 LDNSSKCtPVKHLNV (in vitro); S1145 ARsPARIsPHIKDGE (in vitro)
- RAD9A (RAD9 checkpoint clamp component A): S328 VLPsIsLsPGPQPPK (in vivo and in vitro)
- MAP3K11: S770 LISRPRPsPLRsRID (in vivo and in vitro)
- INO80E: S154 ALQLPEPsPLRPKRE (in vitro)
- SCML2: T305 SssVkNItPRKKGPN in RBR (in vivo and in vitro); S511 VPyVVPLsPKLPKTk (in vivo and in vitro); S267 AsQHsMQsPQKTTLI (in vitro); S590 sPLVGDIsPKssPHE (in vivo)
- DPF2: T176 DEDyEEDtPkRRGKG (in vitro)
- CDK16 (cyclin dependent kinase 16): S138 LEkLtLNsPIFDkPL (in vitro)
- ZHX1: T568 WNPFPDFtPQKFKEK (in vitro)
- TP63: T491 PQQRNALtPTTIPDG (in vivo and in vitro)
- TK1: S13 LPtVLPGsPskTRGQ (in vitro)
- MYBL2: T518 SMDNtPHtPtPFkNA in Cmyb_C (in vitro); S577 RKPGLRRsPIKKVRk in Cmyb_C (in vitro); T520 DNtPHtPtPFkNALE in Cmyb_C (in vitro); T515 QkYSMDNtPHtPtPF in Cmyb_C (in vitro)
- DENR: S73 AKLtVENsPKQEAGI (in vitro); T69 PNEFAKLtVENsPKQ (in vitro)
- QTRT1: S139 DGNETLLsPEKSVQI in TGT (in vitro)
- ESR1: S104 FPPLNsVsPsPLMLL in Oest_recep (in vitro); S118 LHPPPQLsPFLQPHG in Oest_recep (in vitro); S106 PLNsVsPsPLMLLHP in Oest_recep (in vitro); S294 RAANLWPsPLMIkRS (in vivo and in vitro); S341 TRPFSEAsMMGLLTN in Hormone_recep (in vitro)
- ANKLE2: S528 RAFAGPLsPAkAEDF (in vitro)
- PRPF3: T167 LsFIsPPtPQPKtPS (in vitro)
- CNOT12: S691 WLDDLLAsPPPsGGG (in vitro)
- ILF3: S382 EEDGEEKsPsKKKKK (in vivo and in vitro)
- ELK4: S387 LsPVAPLsPARLQGA (in vivo and in vitro); T194 SVIKFVTtPSKKPPV (in vivo and in vitro)
- TPX2: T72 NLQQAIVtPLkPVDN (in vivo and in vitro)
- MTA1: S522 RLPEAsQsPLVLkQA in MTA_R1 (in vitro)
- LMNB2: S37 GGPAtPLsPtRLsRL (in vitro)
- BAZ2A: S509 AAAFPtAsPANKDVS (in vitro)
- PGR: S676 LSQRFTFsPGQDIQL (in vitro); S400 GAEAsARsPRSYLVA in Prog_receptor (in vitro); S190 kVLPRGLsPARQLLL in Prog_receptor (in vitro); S213 SGAPVKPsPQAAAVE in Prog_receptor (in vitro); S162 PATQRVLsPLMSRSG in Prog_receptor (in vitro); S294 APMAPGRsPLATTVM in Prog_receptor (in vivo)
- GATA3: T156 HLFTFPPtPPKDVsP (in vivo and in vitro)
- DLG1: S443 FLGQtPAsPARysPV in PDZ_assoc (in vivo and in vitro); S158 FVsHsHIsPIKPTEA in MAGUK_N_PEST (in vivo and in vitro)
- KDM2A: T550 MKPAPRLtPVRPAAA (in vitro)
- AKT1: S477 PQFsysAsGtA____ (in vivo and in vitro); T479 FsysAsGtA______ (in vivo and in vitro)
- DDX3X: T204 LTRyTRPtPVQkHAI in DEAD (in vitro)
- CDX2: S283 RsVPEPLsPVSSLQA (in vivo and in vitro)
- RALY: S135 FDYrGRLsPVPVPrA (in vitro)
- KLF10: S206 NIPCAAVsPNRSKCE (in vivo and in vitro)
- JPT2: S97 ktSDIFGsPVtAtsr (in vitro)
- CENPA: S19 APRRRsPsPtPtPGP in Histone (in vivo and in vitro)
- CDC7: T376 QVAPRAGtPGFRAPE in Pkinase (in vitro)
- LARP1: T649 KILIVtQtPHyMRRH (in vitro); S774 LPttVPEsPNyRNtR (in vitro); T303 yVPVAPPtPAWQPEI (in vitro)
- CCNO: S81 PSAARGGsPLPGPAQ (in vivo)
- NCAPH: T49 APLNIPGtPVLEDFP in Cnd2 (in vitro)
- NBN: S432 RIPNyQLsPtKLPsI (in vivo and in vitro)
- CTTNBP2NL: S563 ssPLsPLsPGIKsPt (in vitro)
- EZH2: T416 EANsRCQtPIKMkPN (in vivo and in vitro); T345 LtAERIKtPPkRPGG (in vivo and in vitro)
- TUBG2: S80 VIHSILNsPYAkLYN in Tubulin (in vitro)
- FOXO1: S249 EGGkSGksPrRrAAs (in vivo and in vitro); S298 QFskWPAsPGsHsND (in vivo); S249 EGGkSGksPrRrAAs (in vitro, mouse kinase); S298 QFskWPAsPGsHsND (in vitro, mouse kinase)
- CDC25A: S283 PErsQEEsPPGSTKr in M-inducer_phosp (in vivo and in vitro)
- AR: S96 QQQGEDGsPQAHRRG in Androgen_recep (in vivo and in vitro)
- ID3 (inhibitor of DNA binding 3): S5 ___MkALsPVRGCyE (in vivo and in vitro)
- POLL: S177 PPPtRPVsPPQKAKE (in vitro); T553 GPGRVLPtPTEKDVF in DNA_pol_B_thumb (in vitro); S230 LEGDCEPsPAPAVLD (in vitro); S167 ALLQTALsPPPPPtR (in vitro)
- TUBG1: S80 VIHSILNsPYAkLYN in Tubulin (in vitro)
- UNG: S23 ARKRHAPsPEPAVQG (in vitro); S64 EPGtPPssPLsAEQL (in vitro); T60 AGQEEPGtPPssPLs (in vitro); S12 ktLysFFsPsPARKR (in vitro)
- SPAG9: T586 NAPtSHVtPsVKKRs (in vitro)
- CDC6: S106 DNQLTIksPSkRELA (in vivo and in vitro); S74 tPHLPPCsPPKQGKK (in vivo and in vitro); S54 RVkALPLsPRKRLGD (in vivo and in vitro)
- BIN1: T348 VPPPPKHtPSKEVKQ (in vitro)
- CRTC2: S433 HHRRVPLsPLsLLAG (in vitro)
- RAD54L: S49 QIQECFLsPFRkPLS (in vitro); T31 DWQPGLVtPRKRKss (in vitro)
- XRCC6: T455 FTEkIMAtPEQVGkM in Ku (in vitro)
- MCM2: S41 RtDALtssPGRDLPP (in vitro); S40 RRtDALtssPGRDLP (in vitro); S13 EsFtMAssPAQRRRG (in vitro); S108 DVEELtAsQREAAER in MCM2_N (in vitro); S53 LPPFEDEsEGLLGtE in MCM2_N (in vitro); S139 RRGLLyDsDEEDEER in MCM2_N (in vitro); S27 GNDPLtssPGRssRR (in vitro)
- RNF4: T112 DVyVTtHtPRNARDE (in vitro); T26 RTREATStPEISLEA (in vitro)
- HNRNPH2: S104 LkHtGPNsPDtANDG (in vitro)
- USP37 (ubiquitin specific peptidase 37): S628 MVNsCItsPStPSKK in UCH (in vivo and in vitro)
- DIAPH3: T19 AQGSAAGtPYPsSAs (in vitro)
- IREB2: S157 LQkAGkLsPLkVQPK (in vitro)
- RPA2: S29 QsPGGFGsPAPsQAE (in vitro); S33 GFGsPAPsQAEkkSR (in vitro); S23 GAGGYtQsPGGFGsP (in vitro)
- RPL12: S38 kIGPLGLsPkkVGDD in Ribosomal_L11_N (in vivo and in vitro)
- HNRNPD: T193 VGGLsPDtPEEkIRE in RRM_1 (in vitro)
- PML: S518 PsTSkAVsPPHLDGP in DUF3583 (in vivo and in vitro)
- MCL1: S64 IGGSAGAsPPStLtP (in vivo and in vitro); S121 PAADAIMsPEEELDG (in vivo); T92 EVPDVTAtPARLLFF (in vivo); T163 tDGsLPstPPPAEEE (in vivo); T70 AsPPStLtPDSRRVA (in vivo and in vitro)
- AFDN (afadin, adherens junction formation factor): T1352 TPAAIPAtPVAVSQP (in vitro)
- SNAPIN: S133 sGIyPPGsPGk____ (in vitro)
- UBE2O: S836 VEQLLTGsPtsPtVE (in vitro)
- RBL2: S639 DEICIAGsPLtPRRV (in vivo); S688 RLFVENDsPsDGGtP (in vivo); T417 KENsPCVtPVSTATH in RB_A (in vivo); S662 GLGRsItsPttLyDR (in vivo); S1068 HKNEtMLsPREKIFY (in vivo); T642 CIAGsPLtPRRVtEV (in vivo); T694 DsPsDGGtPGRMPPQ (in vivo); S413 VRYIKENsPCVtPVS (in vivo); T1097 sMIRTGEtPTKKRGI (in vivo); S1080 IFYYFsNsPsKRLRE (in vivo); S952 DSRsHQNsPtELNKD in RB_B (in vivo); S1044 yPFVRtGsPRRIQLS (in vivo); S1112 LLEDGSEsPAKRICP (in vivo)
- APC: S1360 EFsSGAKsPsKsGAQ in APC_u9 (in vitro)
- HNRNPH1: S104 LkHtGPNsPDtANDG (in vitro)
- SF3B1: T313 HGsGWAEtPRtDrGG (in vitro); T211 ADQtPGAtPkkLssW (in vitro); T248 GsEtPGAtPGsKIWD (in vitro); T244 GRAkGsEtPGAtPGs (in vitro); T142 PFADGGktPDPkMNA (in vitro); T354 GGstPVLtPGKTPIG in SF3b1 (in vitro); T426 AGyVPIRtPARkLtA in SF3b1 (in vitro)
- SKP2: S64 sNLGHPEsPPRkRLk (in vivo and in vitro)
- MACF1: T7213 EGAsQGMtPFRsRGR (in vitro)
- MKI67: S357 QYsQQQNsPQkHKNk (in vitro)
- SIRT2: S331 PNPSTSAsPKKSPPP (in vitro); S368 PNPsTsAsPKKsPPP (in vivo and in vitro)
- EIF4A3: T163 GQHVVAGtPGRVFDM in DEAD (in vivo and in vitro)
- SUPT6H: T1523 QDPVPGItPSsssRt (in vitro)
- BLM: S175 sFVtPPQsHFVRVSt in BLM_N (in vitro)
- H1-1: T152 ASKKSVKtPKKAKKP (in vitro)
- POLH: S687 QGkRNPksPLACTNk (in vivo and in vitro)
- RUNX1: S276 DTRQIQPsPPWSYDQ (in vitro); T300 sPSVHPAtPIsPGRA (in vitro); S303 VHPAtPIsPGRASGM (in vitro); S293 QYLGSIAsPSVHPAt (in vitro)
- EIF4G1: T647 VLDKANktPLRPLDP (in vitro)
- GIGYF2: S593 MWGRVPFsPGPAPPP (in vitro); S30 sItsPPLsPALPkYk (in vitro)
- SLAIN2: S48 AGsLGPGsPVrAGAs (in vitro)
- SUV39H1: S391 GLAGLPGsPKKRVRI (in vivo and in vitro)
- MASTL: T194 NMMDILTtPSMAkPR in Pkinase (in vitro)
- CDKN2D: S76 VQDTSGTsPVHDAAR in Ank_2 (in vivo and in vitro)
- CDC25C: S214 sRsGLyRsPsMPENL in M-inducer_phosp (in vivo)
- CDK9: S90 EICrTkAsPYNRCKG in Pkinase (in vivo and in vitro)
- SORBS3: S563 tDLGGQtsPRRTGFS (in vitro)
- MCM7: S365 LVGGVDQsPRGMKIR in MCM (in vitro); S121 RDPGMVRsPQNQYPA in MCM_N (in vivo and in vitro)
- ING5: T152 RRtsEEDtPkkKKHK (in vivo and in vitro)
- PTHLH: T121 YKEQPLKtPGKKKKG in Parathyroid (in vivo and in vitro)
- CCNA2: S154 PMDGSFEsPHTMDMS in Cyclin_N2 (in vivo and in vitro)
- TANC1: S1564 SSQNPPPsPMPGRIA (in vitro)
- GRK2: S670 KMKNKPRsPVVELsk (in vitro)
- CTTN: S405 KtQtPPVsPAPQPtE (in vitro)
- PPP1CA: T320 NPGGRPItPPRNsAK (in vivo and in vitro)
- KCNAB2: S31 IystrYGsPKRQLQF (in vivo)
- ELAVL1: S202 LLsQLyHsPArrFGG (in vitro)
- TERF2IP: S203 LLGDAPVsPssQkLK (in vitro)
- BCLAF1: T840 EEWDPEytPkSKkyF (in vitro)
- ARID1A: S363 RSHHAPMsPGssGGG (in vitro)
- PABIR1 (PP2A Aalpha (PPP2R1A) and B55A (PPP2R2A) interacting phosphatase regulator 1): S143 RIDFIPVsPAPsPtR (in vitro)
- SAMHD1: T592 DVIAPLItPQkkEWN (in vitro)
- THRAP3: T874 EEWDPEytPksKkyy (in vitro)
- C1orf198: S37 FTyFSsLsPMARKIM in DUF4706 (in vitro)
- PELP1: S477 ADALKLRsPRGsPDG in NUC202 (in vitro); S991 PALPPPEsPPKVQPE (in vivo and in vitro)
- ETAA1: S95 SLSSSFSsPNDPDGQ in ETAA1 (in vivo and in vitro); S111 DIFWDQNsPLTKQLG in ETAA1 (in vivo and in vitro)
- RPS27L: S27 KKkRLVQsPNsyFMD (in vitro)
- NPAT: S1100 VsFPNLDsPNVSSTL in NPAT_C (in vitro); S779 ILSsPTKsPTKNAEL in NPAT_C (in vitro); T1270 sDLPVPRtPGSGAGE in NPAT_C (in vivo and in vitro); S775 LPTIILSsPTKsPTK in NPAT_C (in vitro); T1350 ISRTTsAtPLkDNTQ in NPAT_C (in vivo and in vitro)
- BRCA1: S114 FAkKENNsPEHLkDE (in vivo); S1497 EPGVERssPsKCPsL (in vivo and in vitro)
- UHRF1: S674 GGPSRAGsPRRTSKK (in vitro); S661 GGPSrAGsPRRTSKK (in vitro)
- NUCKS1: S181 LkAtVtPsPVkGkGk (in vitro)
- BACC1 (BPTF associated chromatin complex component 1): S96 GIPLPAEsPKKGPKK (in vitro)
- CALD1: T730 ssPtAAGtPNkEtAG in Caldesmon (in vitro)
- MRPS18B: S49 sLSSVPIsPYkDEPW (in vitro)
- CEP76: S83 VEQELPssPkQPICF (in vivo and in vitro)
- ZMYM3: T826 PPPPPPAtPRKNKAA (in vitro)
- ELF4: T643 SLLTRsPtPAPFsPF (in vitro); S648 sPtPAPFsPFNPTSL (in vitro)
- UBE2A: S120 LDEPNPNsPANSQAA in UQ_con (in vivo and in vitro)
- TCF3: S245 PMLGGGSsPLPLPPG (in vitro); S139 LNsPGPLsPsGMKGT (in vitro)
- CC2D1A: S208 PAstPtysPAPtQPA (in vitro)
- RECQL4: S251 EVSIRVGsPQPSSSG (in vivo and in vitro); S89 LNRAATKsPQStPGR in Drc1-Sld2 (in vivo and in vitro)
- TP73: T86 AASASPYtPEHAASV (in vivo and in vitro)
- FOXC1: T68 ArAYGPYtPQPQPKD (in vitro)
- NDE1: T228 GPsssLNtPGsFRRG in NUDE_C (in vitro)
- PRKAR1A: S83 DsREDEIsPPPPNPV (in vitro)
- BRCA2: T77 syNQLAstPIIFKEQ (in vitro)
- TTK: T468 DyMsCFrtPVVkNDF (in vitro); T453 DPkSICktPsSNtLD (in vitro); S436 VFSVskQsPPIsTSk (in vitro)
- MYC: S77 LLPtPPLsPsRRsGL in Myc_N (in vivo)
- NPM1: T234 sFkkQEKtPKtPkGP (in vitro); T199 VkKsIrDtPAkNAQK (in vitro); S70 EAMNyEGsPIkVtLA in Nucleoplasmin (in vitro)
- TSPYL2: T340 GRLVSHstPIRWHRG in NAP (in vitro); S20 RRLsssEsPQRDPPP (in vitro)
- RB1: S780 strPPtLsPIPHIPr in Rb_C (in vivo); T356 DsFEtQRtPRksNLD (in vitro); T826 LPtPtkMtPRsRILV in Rb_C (in vitro); T252 PINGsPRtPRRGQNR (in vivo and in vitro); S567 SLAWLSDsPLFDLIk in RB_A (in vitro); S249 AVIPINGsPRtPRRG (in vivo and in vitro); S612 MyLsPVRsPKKKGsT (in vitro); T821 kIsEGLPtPtkMtPR in Rb_C (in vivo and in vitro); T373 VNVIPPHtPVRTVMN in RB_A (in vitro); S608 tAADMyLsPVRsPKK (in vitro); S807 PGGNIyIsPLksPyk in Rb_C (in vivo and in vitro); S811 IyIsPLksPykIsEG in Rb_C (in vivo and in vitro); S795 sPykFPssPLrIPGG in Rb_C (in vivo, mouse kinase)
- MAPT: T231 KKVAVVRtPPKsPss (in vitro); S396 GAEIVyKsPVVsGDt (in vitro); S404 PVVsGDtsPRHLsNV (in vitro); S202 sGyssPGsPGtPGsR (in vitro); T205 ssPGsPGtPGsRsRt (in vitro)
- DNM2: S764 LQsAssHsPtPQRRP (in vitro)
- PARP10: T101 QGLPPGTtPQRLEQH (in vitro)
- ADD3: S423 EDDtVPLsPLkyMAQ (in vitro)
- ATF2: T116 LDLsPLAtPIIRsKI (in vitro)
- SMAD3: S208 DAGsPNLsPNPMsPA (in vivo); S204 NHSMDAGsPNLsPNP (in vivo); T179 PQSNIPEtPPPGYLS (in vivo, mouse kinase); S213 NLsPNPMsPAHNNLD (in vivo, mouse kinase); T8 MSSILPFtPPIVkRL (in vivo, mouse kinase)
- CHEK1: S286 tsGGVsEsPsGFskH (in vitro); S301 IQsNLDFsPVNsAss (in vitro)
- GORASP2: T225 QMAGtPItPLKDGFT (in vitro)
- CDK7: T170 GsPNRAytHQVVtRW in Pkinase (in vitro); S164 GLAksFGsPNRAytH in Pkinase (in vitro)
- IMPDH2: S122 ITDPVVLsPkDRVRD in IMPDH; CBS (in vitro)
- AARS2: T673 VTTQTPLtPEQLRAV (in vitro)
- TBCE: S495 DLLLSYEsPKKPGRE in Ubiquitin_2 (in vitro)
- PHF8: S880 NsDDAPWsPKARVtP (in vivo and in vitro)
- CROCC: S763 APRPVPGsPARDAPA (in vivo and in vitro)
- NUMA1: T1776 sLEsLyFtPIPARsQ (in vitro)
- FOXK2: S373 sSRsAPAsPNHAGVL (in vitro); S428 FAQsAPGsPLssQPV (in vitro)
- RRM1: S559 PyEtyEGsPVSkGIL in Ribonuc_red_lgC (in vivo and in vitro)
- TFCP2: S289 EITYVNNsPsPGFNS (in vitro); S309 SLGEGNGsPNHQPEP (in vivo and in vitro); S291 TYVNNsPsPGFNSSH (in vitro); T258 REKMEKRtPHEKEKY in CP2 (in vitro)
- CDKN1B: T187 NAGsVEQtPKKPGLR (in vivo and in vitro); T187 NAGsVEQtPKKPGLR (in vitro, mouse kinase)
- HMGN5: T31 sAMLVPVtPEVkPKR in HMG14_17 (in vitro)
- EGLN2: S130 EDGGDAPsPsKRPWA (in vivo and in vitro)
- RBBP8: T315 FsDSTSktPPQEELP (in vivo); T847 FRYIPPNtPENFWEV in SAE2 (in vivo and in vitro)
- NR1I2: T135 KKSERtGtQPLGVQG (in vitro); S114 MKkEMIMsDEAVEER (in vitro); S200 REEAAKWsQVRKDLC (in vitro); S350 MQAISLFsPDRPGVL in Hormone_recep (in vivo and in vitro); S167 KTFDTTFsHFkNFRL (in vitro); T133 KRKKSERtGtQPLGV (in vitro)
- SETDB1: S1066 RNYGYNPsPVkPEGL in SET (in vitro)
- BTG1: S159 ELLLGRTsPSKNYNM (in vitro)
- CEBPB: S76 HERAIDFsPyLEPLG (in vivo, mouse kinase)
- MECOM: S624 KMFKDkVsPLQNLAS (in vivo)
- CDKN1A: S130 sGEQAEGsPGGPGDs (in vivo and in vitro)
- BARD1: S148 NSIkMWFsPRSkKVR (in vitro); S251 sQPSVISsPQINGEI (in vitro); T299 KSRNEVVtPEKVCkN (in vitro); S288 PLAEQIEsPDTKSRN (in vitro)
- ILRUN (inflammation and lipid regulator with UBA-like and NBR1-like domains): S215 GNFNPFAsPQkNRQs (in vitro)
- NOB1: T121 SSIQHPEtPLHISGF (in vitro)
- ZBTB16: T282 RGKEGPGtPTRSSVI (in vivo and in vitro); S197 SFGLSAMsPTKAAVD (in vivo and in vitro)
- TOB2: S254 PAPQSQLsPNAKEFV in PAM2 (in vivo and in vitro)
- MRTFA: T573 PAPAPLGtPVkQENS (in vitro)
- ZNF609: T722 FTVNPALtPAKDKKK (in vitro)
- NCOA1: S325 MTRGTASsPSYRFIL in PAS_11 (in vitro); S22 DSHKRKGsPCDtLAS (in vitro); S488 ISLAQFMsPRRQVTS in NCOA_u2 (in vitro); T1179 NYGTNPGtPPASTsP in DUF1518 (in vitro); T1426 KPTSGPQtPQAQQKS (in vivo and in vitro); S1185 GtPPASTsPFSQLAA in DUF1518 (in vitro); S1006 SPTANLPsPFQGMVR (in vitro); S1033 tPPrGAFsPGMGMQP (in vitro); T1271 QSSLLQQtPPASGYQ (in vitro); S395 PsVNPsIsPAHGVAR (in vitro); T979 RFPPQQAtPPLIMEE (in vitro); S569 RQMssQNsPSRLNIQ in NCOA_u2 (in vitro); T789 DPCNTNPtPMTKPTP (in vitro); S1250 ANFAPSLsPGSSMVP in DUF1518 (in vitro); S997 LYSQPYSsPSPTANL (in vitro); S1279 PPASGYQsPDMKAWQ (in vitro); T1026 GTMPVQVtPPrGAFs (in vitro)
- TOPBP1: T848 DALAALEtPGRPsQQ (in vitro)
- SRSF9: S216 rGsPHyFsPFRPy__ (in vitro)
- H1-4: T146 KkATGAAtPkKSAKK (in vitro); T18 APAPAEktPVkKKAR (in vitro)
- FOXM1: T596 ETLPISStPSKSVLP (in vivo)
- RRN3: S44 LENDFFNsPPRKTVR (in vitro)
- MCM3: T722 EEMPQVHtPKtADsQ (in vitro)
- RBL1: S615 HLPLMPMsPLMHPRV (in vitro); S640 RRDMQPLsPIsVHER (in vitro); S650 sVHERySsPtAGSAk (in vitro)
- TOR1AIP1: S143 EQPPLQPsPVMtRRG (in vitro)
- DTL: T464 DLPLPsNtPTFSIKt (in vitro)
- MDC1: S1068 LAPPPLLsPLLPSIk (in vitro); T1630 tstDQPVtPKLTSRA (in vitro); T341 EEERIPAtPVVIPMK (in vitro)
- TASOR: T819 HEyELNStPDKKDyE (in vivo)
- SNRNP70: S226 yDERPGPsPLPHRDR (in vitro)
- RPS27 (ribosomal protein S27): S27 KKkRLVQsPNsyFMD (in vitro)
- DNM1L: S616 PIPIMPAsPQKGHAV (in vitro)
- FZR1: S163 kSQKLLRsPRKPTRK (in vitro); T121 DRRLQPstPEKkGLF (in vitro); S40 PAssPVssPsKHGDR (in vitro); S151 DVsPYSLsPVsNkSQ (in vitro)
- MCM4: T110 PRsGVrGtPVRQRPD (in vitro); S32 RsEDARssPsQRRRG (in vitro); S54 ELQPMPtsPGVDLQs (in vitro)
- LIG1: S51 GVVsEsDsPVKRPGR (in vivo and in vitro); S76 EEEDEALsPAkGQKP (in vivo and in vitro); S91 ALDCSQVsPPRPAts (in vivo and in vitro); T233 kTLssFFtPRKPAVk (in vitro)
- ORC1: S273 VAFsEITsPsKRSQP (in vitro); T375 AQNEAtstPHRIRRK (in vitro); S258 TSCAsLDsPGRIKRK (in vitro)
- LRCH3: S419 RRIsHEGsPVkPVAI (in vitro)
- LIG3: T191 LSSKAAGtPKKKAVV (in vitro); S913 EkLAtKssPVKVGEK (in vitro); S210 TttGQVtsPVkGAsF (in vivo and in vitro)
- ZC3H11A: T321 PETNIDKtPKKAQVs (in vitro)
- KMT2D: T5374 TFTGETNtPYSkQFV (in vitro)
- ANKRD17: S2401 SSGVRAPsPAPSSVP (in vitro); S2042 KEHyPVssPssPsPP (in vitro); S2045 yPVssPssPsPPAQP (in vitro)
- ORC2: T226 sAPVGKEtPsKRMKR (in vivo and in vitro); T116 LAsELAKtPQKSVsF (in vivo and in vitro)
- CCP110: S45 FHGVAILsPLLNIEK in CaM_bind (in vivo and in vitro); S170 RDsEGFNsPKQCDSS (in vivo and in vitro); T194 FPKTSSAtPQETLIS (in vivo and in vitro); S372 PsPEPsMsPKMHRRR (in vivo and in vitro); S516 ASSQCIAsPNFGTVS (in vivo and in vitro); S366 GSYAkLPsPEPsMsP (in vivo and in vitro); S400 PINACELsPKGKEQA (in vivo and in vitro); T566 NTRQQMDtPMVSCGN (in vivo and in vitro)
- MED1: S1207 GGSDKLAsPMkPVPG (in vitro); T1215 PMkPVPGtPPsSKAK (in vitro)
- NELFA: T157 TTLAGPLtPPVkHFQ (in vitro)
- POLM: S372 HQHSCCEsPTRLAQQ in DNA_pol_B_palm (in vitro)
- TP53: S315 LPNNtsssPQPkkkP (in vitro)
- AKIRIN2: S21 DPLLsPAsPKRRRCA (in vitro); S18 LDFDPLLsPAsPKRR (in vitro)
- PA2G4 (proliferation-associated 2G4): S34 IANrVLRsLVEASSS in Peptidase_M24 (in vitro)
- ERAL1: S173 LDTPGIIsPGkQKRH in MMR_HSR1 (in vitro)
- ALDH5A1: T181 VyGDIIHtPAKDRRA in Aldedh (in vitro)
- SNAI2: S54 ILSSGAYsPITVWTT (in vivo and in vitro); S104 KDHsGSEsPISDEEE (in vivo and in vitro)
- FAM168B: T57 QTGYTPGtPYKVSCS in TCRP1 (in vitro)
- ATRIP: S224 APsVsHVsPRKNPSV (in vivo and in vitro)
- SOX2: S250 VVksEAsssPPVVtS (in vivo); S249 SVVksEAsssPPVVt (in vivo)
- DNMT1: S154 AkPEPsPsPRITRkS (in vitro)
- SUPT5H: T775 tPMyGsQtPMyGsGs (in vitro); T791 tPMyGsQtPLQDGsR (in vitro); S666 VGGFAPMsPrISsPM (in vitro)
- PAICS: S27 EVyELLDsPGkVLLQ in SAICAR_synt (in vitro)
- STMN1: S25 QAFELILsPrskEsV in Stathmin (in vitro); S38 sVPEFPLsPPkKkDL in Stathmin (in vitro)
- TICRR: S1001 DIGVVEEsPEKGDEI in Treslin_N (in vivo and in vitro); T969 LTKSVAEtPVHKQIS in Treslin_N (in vivo and in vitro)
- RBM10: S89 RRRRHRHsPtGPPGF (in vivo)
- RAD18: S99 LLQFALEsPAksPAs (in vitro)
- PRRC2A: T1353 LtPKAVGtPGGGGGG (in vitro)
- TSR1: T490 MFPDEVDtPRDVAAR in RIBIOP_C (in vitro)
- PTPN12: S19 QRVQAMKsPDHNGED (in vivo and in vitro)
- CDT1: S31 kLACRtPsPARPALR (in vitro); T29 PPkLACRtPsPARPA (in vitro)
- NUP98: S612 LNNsNLFsPVNRDsE (in vitro)
- CCDC6: S244 QPVsAPPsPRDIsME in DUF2046 (in vitro)
- HIRA: T555 LsPsVLttPsKIEPM (in vivo and in vitro)
- NUP133: S50 VssPVLFsPVGrRss (in vitro)
